Target: RAB7B
Organism: Homo sapiens
Identifier: Q96AH8
Protein name: Ras-related protein Rab-7b

Regulation collected from pathway and interaction resources:
1. Signalling regulators without a cited paper, each activates RAB7B: TBC1D15 [KEGG]

Intercellular roles and location: intracellular